Vsig4 (MGI:MGI:2679720)
GO-CAM causal activity model. Organism: Mus musculus.

Annotated activities:
- Vsig4 acts causally upstream of or within negative regulation of interleukin-2 production [PMID 17016562]
- Vsig4 acts causally upstream of or within negative regulation of T cell proliferation [PMID 17016562]